Lipoprotein biosynthesis (diacylglyceryl transfer) in Vibrio cholerae serotype O1 (strain M66-2)

Class: Protein modification

Member: Phosphatidylglycerol--prolipoprotein diacylglyceryl transferase, gene lgt (VCM66_0632), UniProt C3LSS9, EC 2.5.1.145
  L-cysteinyl-[prolipoprotein] + a 1,2-diacyl-sn-glycero-3-phospho-(1'-sn-glycerol) = an S-1,2-diacyl-sn-glyceryl-L-cysteinyl-[prolipoprotein] + sn-glycerol 1-phosphate + H(+) [RHEA:56712]
  Location: Cell inner membrane; Multi-pass membrane protein
  Function: Catalyzes the transfer of the diacylglyceryl group from phosphatidylglycerol to the sulfhydryl group of the N-terminal cysteine of a prolipoprotein, the first step in the formation of mature lipoproteins.
  Evidence for the pathway: by sequence model
